Curated chemical-gene interactions, Comparative Toxicogenomics Database
Organism: Mus musculus

Effects on cell and tissue processes:
- the compound results in increased positive regulation of cell death, in Embryonic Stem Cells, Cells, Cultured (PMID 27015953)
- the compound results in increased positive regulation of cell death, in Neural Stem Cells, Cells, Cultured (PMID 27015953)
- the compound results in decreased smoothened signaling pathway, in 3T3 Cells (PMID 31652400)

Compound: Phenylmercuric Acetate (MeSH D010662)
